Pathway: L-threonine biosynthesis
Organism: Solanum tuberosum (Potato)

Class: Amino-acid biosynthesis

Sub-pathway: L-threonine from L-aspartate
Step 5 of 5: Threonine synthase, chloroplastic, UniProt Q9MT28, EC 4.2.3.1
  O-phospho-L-homoserine + H2O = L-threonine + phosphate [RHEA:10840]
  Cofactors: pyridoxal 5'-phosphate
  Regulation: Allosterically activated by S-adenosyl-methionine (SAM).
  Location: Plastid, chloroplast
  Function: Catalyzes the gamma-elimination of phosphate from L-phosphohomoserine and the beta-addition of water to produce L-threonine.
